Drug: Fabesetron hydrochloride (JAN)
KEGG drug D01838

## Properties
Formula: C18H19N3O. HCl
Exact mass: 329.1295
Mol weight: 329.82

## Efficacy
Anti-emetic, Serotonin 5-HT3 receptor antagonist

## Targets
HTR3
HTR4

## Pathways of the targets
Neuroactive ligand-receptor interaction (hsa04080)
Serotonergic synapse (hsa04726)

## Interactions
Drug interaction

## Class
Gastrointestinal agent
DG01762  Antiemetic

## Classification
Drug groups > Gastrointestinal agent > DG01762  Antiemetic
Target-based classification of drugs > G Protein-coupled receptors > Rhodopsin family > Serotonin > HTR4
Target-based classification of drugs > Ion channels > Ligand-gated ion channels > Serotonin > HTR3

## Cross-references
CAS: 129299-90-7
PubChem: 7848900
LigandBox: D01838
J-GLOBAL: J2.640.037F
